Reaction: L-Alanyl-D-aspartate <-> L-Alanyl-L-aspartate (SABIO-RK)
MetaNetX Reaction: MNXR133493

Bacillus subtilis: L-Ala-D/L-Glu epimerase (EC 5.1.1.20), ykfB (O34508). Source: Evolution of enzymatic activities in the enolase superfamily: functional assignment of unknown proteins in Bacillus subtilis and Escherichia coli as L-Ala-D/L-Glu epimerases (PMID 11747447).
  - L-Alanyl-D-aspartate => L-Alanyl-L-aspartate; recombinant; pH 8.5, 30 °C; kcat 0.053 ± 0.009 s^-1, Km(L-Alanyl-D-aspartate) 2.8e-05 ± 1.2e-05 M, kcat/Km(L-Alanyl-D-aspartate) 1900 M^-1 s^-1, Ki(L-Alanyl-D-aspartate) 0.0011 M
Escherichia coli: enzyme, ycjG (P51981). Source: Evolution of enzymatic activities in the enolase superfamily: functional assignment of unknown proteins in Bacillus subtilis and Escherichia coli as L-Ala-D/L-Glu epimerases (PMID 11747447).
  - L-Alanyl-D-aspartate => L-Alanyl-L-aspartate; recombinant; pH 8.5, 30 °C; kcat 17 ± 2.7 s^-1, kcat/Km(L-Alanyl-D-aspartate) 8.9e+04 M^-1 s^-1, Km(L-Alanyl-D-aspartate) 0.00019 ± 7e-05 M, Ki(L-Alanyl-D-aspartate) 0.00082 M
Also curated for: Escherichia coli EC - (PMID 11747447).